Pathway figure: Iron homeostasis
Paper: Iron deficiency anemia in chronic liver disease: etiopathogenesis, diagnosis and treatment. Eleana Gkamprela, et al. Ann Gastroenterol. 2017;30(4):405-413. PMC5479992, F1
Candidate Homo sapiens genes, from OCR of the figure and alias matching: FES, HJV, HFE, TFR2, HAMP

Caption: Iron homeostasis. (A) Iron absorption. Fe3+ is reduced to Fe2+ by duodenal cytochrome B (Dcytb) and is transported from enteral lumen into the enterocyte by the divalent metaltrasporter-1 (DMT-1). Iron is transported by the ferroportin (FPN) to the circulation, after oxidization by hephaestin and binding to transferrin (Tf) (B) Cellular iron uptake takes place via the transferrin receptors (TfR) on the membrane of the cell and iron is internalized and released from Tf with the help of DMT-1 (C) The hepcidin is produced mainly in the liver after activation of the BMP/SMAD pathway via the interaction of transferrin with TfR2, protein HFE and the co-receptor hemojuvelin (HJV)BMPR, bone morphogenetic protein receptor, HAMP, hepcidin antimicrobial protein.
